Equation: a C2-C8-saturated long-chain fatty acyl-[ACP] + 2 reduced [flavodoxin] + 3 O2 = 6-carboxyhexanoyl-[ACP] + a fatty aldehyde + 2 oxidized [flavodoxin] + 3 H2O + 3 H(+)
Left side:
- a C2-C8-saturated long-chain fatty acyl-[ACP]: GENERIC:13382; reactive part O-(S-[C2-C8-saturated long-chain fatty acyl]pantetheine-4'-phosphoryl)-L-serine residue (CHEBI:136878)
- 2 x reduced [flavodoxin]: GENERIC:10622; reactive part FMNH2 (CHEBI:57618)
- 3 x O2 [dioxygen]: CHEBI:15379; formula O2, charge 0; SMILES O=O
Right side:
- 6-carboxyhexanoyl-[ACP]: GENERIC:9955; reactive part pimeloyl-pantetheine-4-phosphorylserine residue (CHEBI:78846)
- a fatty aldehyde [fatty aldehyde]: CHEBI:35746; formula CHOR, charge 0; SMILES *C=O
- 2 x oxidized [flavodoxin]: GENERIC:10623; reactive part FMN (CHEBI:58210)
- 3 x H2O [water]: CHEBI:15377; formula H2O, charge 0; SMILES O
- 3 x H(+) [hydron]: CHEBI:15378; formula H, charge 1; SMILES [H+]
Reaction SMILES (left to right): *CCCCCCCC(=O)SCCNC(=O)CCNC(=O)[C@H](O)C(C)(C)COP(=O)([O-])OC[C@H](N*)C(*)=O.CC1=C(C)C=C2C(=C1)NC1=C(NC(=O)NC1=O)N2C[C@H](O)[C@H](O)[C@H](O)COP(=O)([O-])[O-].CC1=C(C)C=C2C(=C1)NC1=C(NC(=O)NC1=O)N2C[C@H](O)[C@H](O)[C@H](O)COP(=O)([O-])[O-].O=O.O=O.O=O>>*N[C@@H](COP(=O)([O-])OCC(C)(C)[C@@H](O)C(=O)NCCC(=O)NCCSC(=O)CCCCCC(=O)[O-])C(*)=O.*C([H])=O.CC1=C(C)C=C2C(=C1)/N=C1/C(=O)[N-]C(=O)N=C1N2C[C@H](O)[C@H](O)[C@H](O)COP(=O)([O-])[O-].CC1=C(C)C=C2C(=C1)/N=C1/C(=O)[N-]C(=O)N=C1N2C[C@H](O)[C@H](O)[C@H](O)COP(=O)([O-])[O-].[H]O[H].[H]O[H].[H]O[H].[H+].[H+].[H+]
Status: approved, chemically balanced.

Enzymes curated in Swiss-Prot (1 proteins, 1 organisms):
- Bacillus subtilis (strain 168): bioI (P53554; experimental; PMID:11368323)

Literature: PMID:20658980, PMID:18838690, PMID:11368323, PMID:14737344

Enzyme classification: EC 1.14.14.46, pimeloyl-[acyl-carrier protein] synthase
Cross-references: MetaCyc RXN-13834; KEGG R10123
Comment: Multi-step reaction: RHEA:52972 + RHEA:52976 + RHEA:52980 + RHEA:52984
Rhea entry RHEA:52852.
